Pathway: AMP biosynthesis via salvage pathway
Organism: Cereibacter sphaeroides (strain ATCC 17023 / DSM 158 / JCM 6121 / CCUG 31486 / LMG 2827 / NBRC 12203 / NCIMB 8253 / ATH 2.4.1.) (Rhodobacter sphaeroides)

Class: Purine metabolism

Sub-pathway: AMP from adenine
Step 1 of 1: Adenine phosphoribosyltransferase, gene apt (RHOS4_04170), UniProt Q3J5E9, EC 2.4.2.7
  AMP + diphosphate = 5-phospho-alpha-D-ribose 1-diphosphate + adenine [RHEA:16609]
  Location: Cytoplasm
  Function: Catalyzes a salvage reaction resulting in the formation of AMP, that is energically less costly than de novo synthesis.
  Evidence for the pathway: by sequence model
